Reaction: NAD+ + H2O + IMP <-> NADH + H+ + XMP (SABIO-RK)

Borrelia burgdorferi: IMP dehydrogenase (EC 1.1.1.205).
  NAD+ + IMP + H2O => NADH + XMP + H+; rate law Uncompetitive inhibition; recombinant; pH 8, 37 °C; concentration(NAD+) 0.001 M, Ki(beta-Methylene thiazole-4-carboxamide adenine dinucleotide) 1.6e-06 ± 2e-07 M
Borrelia burgdorferi: IMP dehydrogenase (EC 1.1.1.205), guaB (P49058). Source: Expression, purification, and characterization of inosine 5'-monophosphate dehydrogenase from Borrelia burgdorferi (PMID 9268334).
  NAD+ + IMP + H2O => XMP + NADH + H+; rate law Michaelis-Menten; recombinant; pH 8, 37 °C; concentration(NAD+) 0.0005 M, concentration(unknown compound) 4.6e-08 M, Km(IMP) 2.9e-05 ± 8e-06 M, concentration(IMP) 7e-06 to 0.00098 M
  H2O + NAD+ + IMP => H+ + NADH + XMP; rate law Uncompetitive substrate inhibition; recombinant; pH 8, 37 °C; concentration(IMP) 0.00098 M, concentration(NAD+) 0.000125 to 0.01 M, Km(NAD+) 0.0011 ± 0.00016 M, kcat 2.6 ± 0.3 s^-1, Ki(NAD+) 0.0023 ± 0.00039 M, concentration(unknown compound) 4.6e-08 M
  NAD+ + H2O + IMP => H+ + XMP + NADH; inhibited by K+; rate law Substrate inhibition; recombinant; pH 8, 37 °C; concentration(NAD+) 0.001 M, concentration(IMP) 0.0003 M, Ki(K+) 1.4 ± 0.3 M, Km(K+) 0.025 ± 0.002 M
  H2O + NAD+ + IMP => XMP + H+ + NADH; inhibited by NH4+; rate law Substrate inhibition; recombinant; pH 8, 37 °C; Ki(NH4+) 0.5 ± 0.1 M, Km(NH4+) 0.021 ± 0.003 M, concentration(IMP) 0.0003 M, concentration(NAD+) 0.001 M
  IMP + H2O + NAD+ => XMP + H+ + NADH; inhibited by Cs+; rate law Michaelis-Menten; recombinant; pH 8, 37 °C; Km(Cs+) 0.031 ± 0.005 M, concentration(IMP) 0.0003 M, concentration(NAD+) 0.001 M
  NAD+ + IMP + H2O => NADH + H+ + XMP; activated by K+; inhibited by Na+; rate law Competitive inhibition; recombinant; pH 8, 37 °C; concentration(IMP) 0.0003 M, concentration(NAD+) 0.001 M, Ki(Na+) 0.061 ± 0.012 M
  H2O + IMP + NAD+ => NADH + H+ + XMP; activated by K+; inhibited by Li+; rate law Competitive inhibition; recombinant; pH 8, 37 °C; concentration(IMP) 0.0003 M, Ki(Li+) 0.051 ± 0.007 M, concentration(NAD+) 0.001 M
  H2O + IMP + NAD+ => H+ + NADH + XMP; rate law Competitive product inhibition; recombinant; pH 8, 37 °C; concentration(NAD+) 0.0005 M, Ki(XMP) 8.5e-05 ± 1e-05 M
  IMP + H2O + NAD+ => NADH + H+ + XMP; inhibited by GMP; rate law Competitive inhibition; recombinant; pH 8, 37 °C; Ki(GMP) 6.3e-06 ± 9e-07 M, concentration(NAD+) 0.0005 M
  IMP + NAD+ + H2O => NADH + XMP + H+; inhibited by Mycophenolic acid; rate law Uncompetitive inhibition; recombinant; pH 8, 37 °C; Ki(Mycophenolic acid) 7.9e-06 ± 9e-07 M, concentration(NAD+) 0.001 M
  IMP + NAD+ + H2O => H+ + XMP + NADH; inhibited by beta-Methylene thiazole-4-carboxamide adenine dinucleotide; rate law Uncompetitive inhibition; recombinant; pH 8, 37 °C; Ki(beta-Methylene thiazole-4-carboxamide adenine dinucleotide) 1e-06 ± 1e-07 M, concentration(IMP) 0.0003 M
  H2O + NAD+ + IMP => XMP + H+ + NADH; inhibited by Mycophenolic acid; rate law Uncompetitive inhibition; recombinant; pH 8, 37 °C; Ki(Mycophenolic acid) 6e-06 ± 1e-06 M, concentration(IMP) 0.0003 M
  NAD+ + IMP + H2O => NADH + H+ + XMP; inhibited by GMP; rate law Noncompetitive inhibition; recombinant; pH 8, 37 °C; Ki(GMP) 6e-05 ± 2e-05 M, concentration(IMP) 0.0001 M, Ki(GMP) 0.00013 ± 4e-05 M
  IMP + NAD+ + H2O => H+ + NADH + XMP; rate law Noncompetitive product inhibition; recombinant; pH 8, 37 °C; concentration(IMP) 0.0001 M, Ki(XMP) 0.0001 ± 3e-05 M, Ki(XMP) 0.0001 ± 7e-05 M
Candida albicans: IMP dehydrogenase (EC 1.1.1.205).
  NAD+ + IMP + H2O => H+ + XMP + NADH; rate law Noncompetitive inhibition; recombinant; pH 8, 25 °C; Ki(Tiazofurin) 0.026 ± 0.008 M, concentration(IMP) 0.0006 M, Ki(Tiazofurin) 0.0033 ± 0.0003 M
Candida albicans: IMP dehydrogenase (EC 1.1.1.205), IMH3 (Q59Q46). Source: The functional basis of mycophenolic acid resistance in Candida albicans IMP dehydrogenase (PMID 15665003).
  IMP + H2O + NAD+ => H+ + NADH + XMP; rate law Michaelis-Menten; recombinant; pH 8, 25 °C; concentration(NAD+) 5e-05 to 0.0004 M, concentration(IMP) 0 to 0.00065 M, Km(IMP) 6e-05 ± 4e-05 M, kcat 6 ± 1 s^-1
  NAD+ + H2O + IMP => XMP + NADH + H+
  H2O + NAD+ + IMP => NADH + H+ + XMP; rate law Uncompetitive substrate inhibition; recombinant; pH 8, 25 °C; Ki(NAD+) 0.0015 ± 0.0008 M, concentration(NAD+) 0 to 0.006 M, kcat 6 ± 1 s^-1, Km(NAD+) 0.0035 ± 0.0018 M
  NAD+ + IMP + H2O => NADH + H+ + XMP; inhibited by Mycophenolic acid; rate law Uncompetitive inhibition (tight-binding); recombinant; pH 8, 25 °C; concentration(NAD+) 4.3e-05 to 0.00069 M, Ki(Mycophenolic acid) 1.1e-08 ± 4e-09 M, concentration(IMP) 0.0006 M, concentration(Mycophenolic acid) 0 to 4e-07 M
  IMP + H2O + NAD+ => XMP + NADH + H+; inhibited by Tiazofurin
  IMP + NAD+ + H2O => NADH + XMP + H+; inhibited by Mycophenolic acid
  NAD+ + IMP + H2O => XMP + H+ + NADH; inhibited by ADP; rate law Competitive inhibition; recombinant; pH 8, 25 °C; concentration(IMP) 0.0006 M, Ki(ADP) 0.034 ± 0.003 M
  H2O + IMP + NAD+ => XMP + H+ + NADH; inhibited by Tiazofurin, ADP
  NAD+ + IMP + H2O => NADH + H+ + XMP; inhibited by ADP, Tiazofurin
  NAD+ + IMP + H2O => XMP + H+ + NADH; inhibited by Mizoribine monophosphate
  NAD+ + IMP + H2O => H+ + XMP + NADH; inhibited by Mizoribine monophosphate; rate law Competitive inhibition; recombinant; pH 8, 25 °C; rate const. 5e+06 ± 2e+06 M^-1 s^-1, Ki(Mizoribine monophosphate) 8e-10 ± 2e-10 M, concentration(NAD+) 0.00025 M, Ki(Mizoribine monophosphate) 2e-10 ± 1e-10 M, concentration(unknown compound) 5.5e-09 M, rate const. 0.001 ± 0.0001 s^-1
Cryptosporidium parvum: IMP dehydrogenase (EC 1.1.1.205).
  NAD+ + IMP + H2O => H+ + XMP + NADH; rate law Competitive inhibition; recombinant; pH 8, 25 °C; concentration(unknown compound) 3.4e-08 M, concentration(GMP) 0.0005 to 0.0015 M, concentration(NAD+) 0.0005 M, concentration(IMP) 1e-05 to 0.0001 M, Ki(GMP) 4.6e-05 ± 3e-06 M
Cryptosporidium parvum: IMP dehydrogenase (EC 1.1.1.205), 56k.02 (Q8T6T2). Source: Cryptosporidium parvum IMP dehydrogenase: identification of functional, structural, and dynamic properties that can be exploited for drug design (PMID 15269207).
  IMP + NAD+ + H2O => XMP + H+ + NADH; rate law Michaelis-Menten; recombinant; pH 8, 25 °C; concentration(IMP) 0 to 0.001 M, concentration(NAD+) 0.0005 M, Km(IMP) 2e-05 ± 3e-06 M, kcat 1.3 ± 0.2 s^-1, concentration(unknown compound) 3.4e-08 M
  H2O + NAD+ + IMP => XMP + H+ + NADH; rate law Uncompetitive substrate inhibition; recombinant; pH 8, 25 °C; kcat 1.6 ± 0.3 s^-1, concentration(NAD+) 0 to 0.005 M, kcat/Km(NAD+) 1.5e+04 ± 3000 M^-1 s^-1, Ki(NAD+) 0.0029 ± 0.0007 M, concentration(unknown compound) 3.4e-08 M, concentration(IMP) 0.00025 M, Km(NAD+) 0.00011 ± 2e-05 M
  H2O + NAD+ + IMP => H+ + NADH + XMP; inhibited by Mizoribine monophosphate; rate law Competitive inhibition; recombinant; pH 8, 25 °C; concentration(IMP) 2e-05 to 0.0001 M, Ki(Mizoribine monophosphate) 1.1e-08 ± 3e-09 M, concentration(unknown compound) 3.4e-08 M, concentration(NAD+) 0.0005 M
  H2O + IMP + NAD+ => NADH + XMP + H+; inhibited by Mycophenolic acid; rate law Uncompetitive inhibition; recombinant; pH 8, 25 °C; Ki(Mycophenolic acid) 9.3e-06 ± 3e-07 M, concentration(Mycophenolic acid) 5e-07 to 0.032 M, concentration(NAD+) 2.5e-05 to 0.00025 M, concentration(IMP) 0.00025 M, concentration(unknown compound) 3.4e-08 M
  IMP + NAD+ + H2O => H+ + NADH + XMP; inhibited by beta-Methylene thiazole-4-carboxamide adenine dinucleotide; rate law Uncompetitive inhibition; recombinant; pH 8, 25 °C; concentration(unknown compound) 3.4e-08 M, Ki(beta-Methylene thiazole-4-carboxamide adenine dinucleotide) 6e-07 ± 4e-08 M, concentration(beta-Methylene thiazole-4-carboxamide adenine dinucleotide) 5e-07 to 0.032 M, concentration(NAD+) 2.5e-05 to 0.00025 M, concentration(IMP) 0.00025 M
  NAD+ + H2O + IMP => NADH + H+ + XMP; inhibited by ADP; rate law Noncompetitive inhibition; recombinant; pH 8, 25 °C; concentration(unknown compound) 3.4e-08 M, Ki(ADP) 0.042 ± 0.006 M, concentration(IMP) 0.00025 M, concentration(NAD+) 2.5e-05 to 0.00025 M, concentration(ADP) 5e-07 to 0.032 M
  NAD+ + IMP + H2O => NADH + XMP + H+; inhibited by Tiazofurin, ADP; rate law Inhibition; recombinant; pH 8, 25 °C; concentration(ADP) 0.004 to 0.016 M, concentration(IMP) 0.00025 M, Ki(Tiazofurin) 0.0015 ± 0.0001 M, Ki(ADP) 0.042 ± 0.006 M, concentration(Tiazofurin) 0.001 to 0.009 M, concentration(NAD+) 0.00025 M, concentration(unknown compound) 3.4e-08 M, unknown 0.2 ± 0.04
  NAD+ + IMP + H2O => H+ + XMP + NADH; rate law Random Bi Bi; recombinant; pH 8, 25 °C; concentration(IMP) 0 to 0.001 M, concentration(NAD+) 0 to 0.005 M, kcat 3.3 ± 0.2 s^-1, concentration(unknown compound) 3.4e-08 M, Ki(NAD+) 0.0029 ± 0.0007 M, Km(IMP) 2.9e-05 ± 3e-06 M, Km(NAD+) 0.00015 ± 2e-05 M
  NAD+ + IMP + H2O => NADH + XMP + H+; inhibited by GMP; rate law Noncompetitive inhibition; recombinant; pH 8, 25 °C; concentration(NAD+) 2.5e-05 to 0.00025 M, Ki(GMP) 0.0011 ± 3e-05 M, concentration(unknown compound) 3.4e-08 M, concentration(IMP) 0.00025 M, concentration(GMP) 0.0005 to 0.0015 M
  H2O + IMP + NAD+ => XMP + NADH + H+; inhibited by ADP; rate law Noncompetitive inhibition; recombinant; pH 8, 25 °C; concentration(unknown compound) 3.4e-08 M, concentration(IMP) 1e-05 to 0.0001 M, concentration(NAD+) 0.0005 M, Ki(ADP) 0.054 ± 0.002 M, concentration(ADP) 5e-07 to 0.032 M
Escherichia coli: IMP dehydrogenase (EC 1.1.1.205), guaB (P0ADG7). Source: The roles of conserved carboxylate residues in IMP dehydrogenase and identification of a transition state analog (PMID 9341229).
  H2O + IMP + NAD+ => NADH + XMP + H+; rate law Michaelis-Menten; recombinant; pH 8, 25 °C; Km(IMP) 6.1e-05 M, concentration(NAD+) 0.0025 M, kcat 13 s^-1
  NAD+ + H2O + IMP => XMP + H+ + NADH
  H2O + IMP + NAD+ => XMP + H+ + NADH
  IMP + H2O + NAD+ => XMP + NADH + H+
  IMP + H2O + NAD+ => XMP + H+ + NADH
  H2O + IMP + NAD+ => XMP + NADH + H+
  NAD+ + H2O + IMP => NADH + H+ + XMP
  NAD+ + H2O + IMP => NADH + XMP + H+; rate law Substrate inhibition; recombinant; pH 8, 25 °C; concentration(IMP) 0.001 M, kcat 13 s^-1, Ki(NAD+) 0.0028 M, Km(NAD+) 0.002 M
  H2O + NAD+ + IMP => H+ + XMP + NADH
  IMP + NAD+ + H2O => XMP + NADH + H+
  H2O + NAD+ + IMP => XMP + NADH + H+
  IMP + NAD+ + H2O => NADH + H+ + XMP
  IMP + H2O + NAD+ => NADH + H+ + XMP
  IMP + NAD+ + H2O => H+ + XMP + NADH
  H2O + IMP + NAD+ => NADH + H+ + XMP
  H2O + NAD+ + IMP => XMP + H+ + NADH
  H2O + NAD+ + IMP => H+ + NADH + XMP
  NAD+ + IMP + H2O => NADH + XMP + H+; activated by K+; recombinant; pH 8, 25 °C; kcat 13 s^-1, concentration(NAD+) 0.0025 M, Km(K+) 0.0028 M, concentration(IMP) 0.001 M
  IMP + H2O + NAD+ => H+ + XMP + NADH; activated by K+
  IMP + H2O + NAD+ => NADH + XMP + H+; activated by K+
  IMP + NAD+ + H2O => NADH + XMP + H+; activated by K+
  IMP + NAD+ + H2O => H+ + XMP + NADH; activated by K+
  NAD+ + H2O + IMP => XMP + H+ + NADH; activated by K+
  IMP + NAD+ + H2O => H+ + NADH + XMP; activated by K+
  H2O + IMP + NAD+ => NADH + XMP + H+; activated by K+
  H2O + IMP + NAD+ => NADH + H+ + XMP; activated by K+
  NAD+ + H2O + IMP => NADH + XMP + H+; activated by K+
  NAD+ + H2O + IMP => H+ + NADH + XMP; inhibited by GMP; rate law Competitive inhibition; recombinant; pH 8, 25 °C; Ki(GMP) 8.6e-05 M, concentration(NAD+) 0.0025 M
  NAD+ + IMP + H2O => H+ + XMP + NADH; inhibited by GMP
  NAD+ + H2O + IMP => H+ + XMP + NADH; inhibited by GMP
  H2O + IMP + NAD+ => H+ + NADH + XMP; inhibited by GMP
  NAD+ + IMP + H2O => NADH + H+ + XMP; inhibited by GMP
  NAD+ + IMP + H2O => XMP + H+ + NADH; inhibited by GMP
  H2O + IMP + NAD+ => NADH + H+ + XMP; inhibited by GMP
  IMP + H2O + NAD+ => NADH + H+ + XMP; inhibited by GMP
  NAD+ + IMP + H2O => XMP + NADH + H+; inhibited by GMP
  H2O + NAD+ + IMP => H+ + NADH + XMP; inhibited by GMP
  H2O + IMP + NAD+ => NADH + XMP + H+; rate law Competitive product inhibition; recombinant; pH 8, 25 °C; Ki(XMP) 0.00013 M, concentration(NAD+) 0.0025 M
  H2O + IMP + NAD+ => H+ + XMP + NADH
  NAD+ + IMP + H2O => NADH + XMP + H+
  H2O + IMP + NAD+ => H+ + NADH + XMP
  IMP + H2O + NAD+ => H+ + XMP + NADH
  IMP + NAD+ + H2O => XMP + H+ + NADH
  H2O + IMP + NAD+ => NADH + H+ + XMP; inhibited by Mizoribine monophosphate; rate law Tight-binding inhibition; recombinant; pH 8, 25 °C; Ki(Mizoribine monophosphate) 5e-10 M, concentration(NAD+) 0.0025 M
  H2O + IMP + NAD+ => NADH + XMP + H+; inhibited by Mizoribine monophosphate
  H2O + NAD+ + IMP => XMP + NADH + H+; inhibited by Mizoribine monophosphate
  NAD+ + IMP + H2O => NADH + H+ + XMP; inhibited by Mizoribine monophosphate
  H2O + NAD+ + IMP => XMP + H+ + NADH; inhibited by Mizoribine monophosphate
  NAD+ + IMP + H2O => XMP + NADH + H+; inhibited by Mizoribine monophosphate
  IMP + NAD+ + H2O => NADH + H+ + XMP; inhibited by Mizoribine monophosphate
  H2O + IMP + NAD+ => NADH + H+ + XMP; inhibited by Mizoribine monophosphate
  H2O + NAD+ + IMP => H+ + XMP + NADH; inhibited by Mizoribine monophosphate
  IMP + H2O + NAD+ => H+ + NADH + XMP; inhibited by beta-Methylene thiazole-4-carboxamide adenine dinucleotide; rate law Uncompetitive inhibition; recombinant; pH 8, 25 °C; Ki(beta-Methylene thiazole-4-carboxamide adenine dinucleotide) 8.5e-06 M, concentration(IMP) 0.001 M
  IMP + NAD+ + H2O => NADH + XMP + H+; inhibited by beta-Methylene thiazole-4-carboxamide adenine dinucleotide
  NAD+ + IMP + H2O => H+ + NADH + XMP; inhibited by beta-Methylene thiazole-4-carboxamide adenine dinucleotide
  IMP + NAD+ + H2O => H+ + NADH + XMP; inhibited by beta-Methylene thiazole-4-carboxamide adenine dinucleotide
Homo sapiens: IMP dehydrogenase (EC 1.1.1.205).
  IMP + NAD+ + H2O => H+ + XMP + NADH; rate law Uncompetitive inhibition (tight-binding); recombinant; pH 8, 25 °C; concentration(NAD+) 0 to 0.0001 M, kcat 0.41 ± 0.05 s^-1, concentration(IMP) 0.001 M, Km(NAD+) 2.1e-05 ± 5e-06 M, Ki(Mycophenolic acid) 2.2e-08 ± 8e-09 M, Km(IMP) 1.3e-05 ± 1e-06 M
  H2O + IMP + NAD+ => XMP + NADH + H+; rate law Michaelis-Menten; recombinant; pH 8, 25 °C; Vmax/Km(IMP) 9.8e+04 ± 1.4e+04 M^-1 s^-1, kcat 0.39 ± 0.01 s^-1, Km(IMP) 4e-06 ± 1e-06 M
  H2O + NAD+ + IMP => XMP + H+ + NADH; rate law Uncompetitive substrate inhibition; recombinant; pH 8, 25 °C; Km(NAD+) 6e-06 ± 1e-06 M, Vmax/Km(NAD+) 6.5e+04 ± 5000 M^-1 s^-1, Ki(NAD+) 0.00059 ± 2e-05 M, kcat 0.39 ± 0.01 s^-1
Homo sapiens: IMP dehydrogenase (EC 1.1.1.205), IMPDH2 (P12268). Source: Characterization of human type I and type II IMP dehydrogenases (PMID 7903306).
  H2O + NAD+ + IMP => NADH + XMP + H+; rate law Ordered Bi Bi; recombinant; pH 8, 37 °C; kcat 1.3 ± 0 s^-1, concentration(NAD+) 2e-05 to 0.0004 M, Km(NAD+) 3.2e-05 ± 3.4e-06 M, Km(IMP) 9.3e-06 ± 1e-06 M, concentration(unknown compound) 5e-09 to 5e-08 M, concentration(IMP) 1e-05 to 0.0002 M
  NAD+ + IMP + H2O => XMP + H+ + NADH; rate law Uncompetitive product inhibition; recombinant; pH 8, 37 °C; Ki(NADH) 9e-05 ± 9.4e-06 M
  NAD+ + H2O + IMP => NADH + XMP + H+; rate law Competitive product inhibition; recombinant; pH 8, 37 °C; Ki(XMP) 9.4e-05 ± 6.4e-06 M
  IMP + NAD+ + H2O => H+ + NADH + XMP; inhibited by Mycophenolic acid; rate law Uncompetitive inhibition; recombinant; pH 8, 37 °C; concentration(unknown compound) 5e-09 M, Ki(Mycophenolic acid) 9.5e-09 ± 6e-10 M, concentration(Mycophenolic acid) 0 to 5e-08 M
  H2O + IMP + NAD+ => XMP + NADH + H+; inhibited by GMP
  H2O + NAD+ + IMP => NADH + H+ + XMP; inhibited by Mycophenolic acid; rate law Tight-binding inhibition; recombinant; pH 8, 37 °C; concentration(unknown compound) 5e-09 M, concentration(Mycophenolic acid) 0 to 5e-08 M, Ki(Mycophenolic acid) 7e-09 ± 6e-10 M
Homo sapiens: IMP dehydrogenase (EC 1.1.1.205), IMPDH2 (P12268). Source: Isolation and characterization of mycophenolic acid-resistant mutants of inosine-5'-monophosphate dehydrogenase (PMID 8995388).
  H2O + IMP + NAD+ => XMP + NADH + H+; inhibited by Mycophenolic acid
  values for wildtype, pH 8.0, 25.0 °C: Km(IMP) 1.3e-05 M, Km(NAD+) 2.1e-05 M, kcat(IMP) 0.41 s^-1, kcat(NAD+) 0.41 s^-1
  values for mutant A462T, pH 8.0, 25.0 °C: Km(NAD+) 3.7e-05 M, Km(IMP) 3.3e-05 M, kcat(NAD+) 0.61 s^-1, kcat(IMP) 0.61 s^-1
  values for mutant L30F/Q277R, pH 8.0, 25.0 °C: Km(NAD+) 0.00018 M, kcat(NAD+) 0.1 s^-1, kcat(IMP) 0.1 s^-1
  values for mutant F456S/D470G, pH 8.0, 25.0 °C: Km(NAD+) 1.7e-05 M, Km(IMP) 8e-06 M, kcat(NAD+) 0.17 s^-1, kcat(IMP) 0.17 s^-1
  values for mutant D255G, pH 8.0, 25.0 °C: Km(IMP) 1.68e-05 M, Km(NAD+) 1e-05 M, kcat(IMP) 0.35 s^-1, kcat(NAD+) 0.35 s^-1
  values for mutant M482I, pH 8.0, 25.0 °C: Km(IMP) 2.3e-05 M, Km(NAD+) 1e-05 M, kcat(IMP) 0.4 s^-1, kcat(NAD+) 0.4 s^-1
  values for mutant G340E, pH 8.0, 25.0 °C: Km(IMP) 7e-06 M, Km(NAD+) 1.2e-05 M, kcat(IMP) 0.55 s^-1, kcat(NAD+) 0.55 s^-1
  values for mutant L30F, pH 8.0, 25.0 °C: Km(NAD+) 1.5e-05 M, kcat(IMP) 0.075 s^-1, kcat(NAD+) 0.075 s^-1
  values for mutant Q277R, pH 8.0, 25.0 °C: Km(IMP) 8e-05 M, Km(NAD+) 0.000105 M, kcat(IMP) 0.13 s^-1, kcat(NAD+) 0.13 s^-1
  values for mutant Q277R/A462T, pH 8.0, 25.0 °C: Km(NAD+) 0.00032 M, Km(IMP) 8.5e-05 M, kcat(NAD+) 0.51 s^-1, kcat(IMP) 0.51 s^-1
Homo sapiens: IMP dehydrogenase (EC 1.1.1.205), IMPDH2 (P12268), IMPDH1 (P20839). Source: Human IMP dehydrogenase. Kinetics and regulatory properties (PMID 4371273).
  H2O + IMP + NAD+ => H+ + XMP + NADH; tissue placenta; activated by K+; rate law Sequential ordered Bi Bi; pH 7.4, 37 °C; concentration(K+) 0 to 0.1 M, Vmax 4.444e-09 mol s^-1 g^-1, Km(NAD+) 4.6e-05 M, Ki(XMP) 3e-05 M, Km(K+) 0.017 M, Km(IMP) 1.4e-05 M, concentration(XMP) 0 to 0.001 M, concentration(NAD+) 0 to 0.0002 M, concentration(IMP) 0 to 4.3e-05 M
  NAD+ + H2O + IMP => XMP + NADH + H+; tissue placenta; activated by K+; rate law Michaelis-Menten; pH 7.4, 37 °C; Vmax 4.444e-09 mol s^-1 g^-1, Km(K+) 0.017 M, concentration(IMP) 4.3e-05 M, concentration(NAD+) 0.0003 M, concentration(K+) 0 to 0.1 M
  H2O + NAD+ + IMP => H+ + NADH + XMP; tissue placenta; activated by K+; rate law Michaelis-Menten; pH 7.4, 37 °C; concentration(IMP) 4.3e-05 M, concentration(NAD+) 0 to 0.0003 M, Km(NAD+) 4.6e-05 M, Vmax 4.444e-09 mol s^-1 g^-1, concentration(K+) 0.1 M
Homo sapiens: IMP dehydrogenase (EC 1.1.1.205), IMPDH1 (P20839). Source: Characterization of human type I and type II IMP dehydrogenases (PMID 7903306).
  H2O + IMP + NAD+ => XMP + H+ + NADH; rate law Ordered Bi Bi; recombinant; pH 8, 37 °C; Km(NAD+) 4.6e-05 ± 2.8e-06 M, Km(IMP) 1.8e-05 ± 2.2e-06 M, kcat 1.5 ± 0.1 s^-1, concentration(NAD+) 2e-05 to 0.0004 M, concentration(IMP) 1e-05 to 0.0002 M, concentration(unknown compound) 5e-09 to 5e-08 M
  NAD+ + H2O + IMP => XMP + H+ + NADH; rate law Competitive product inhibition; recombinant; pH 8, 37 °C; Ki(XMP) 8e-05 ± 6e-06 M
  IMP + NAD+ + H2O => XMP + H+ + NADH; rate law Uncompetitive product inhibition; recombinant; pH 8, 37 °C; Ki(NADH) 0.000102 ± 1.2e-05 M
  NAD+ + IMP + H2O => H+ + XMP + NADH; inhibited by Mycophenolic acid; rate law Uncompetitive inhibition; recombinant; pH 8, 37 °C; Ki(Mycophenolic acid) 3.7e-08 ± 8e-10 M, concentration(Mycophenolic acid) 0 to 5e-08 M, concentration(unknown compound) 5e-09 M
  IMP + NAD+ + H2O => NADH + XMP + H+; inhibited by Mycophenolic acid; rate law Tight-binding inhibition; recombinant; pH 8, 37 °C; concentration(unknown compound) 5e-09 M, Ki(Mycophenolic acid) 3.3e-08 ± 8e-10 M, concentration(Mycophenolic acid) 0 to 5e-08 M
  IMP + NAD+ + H2O => NADH + XMP + H+; inhibited by GMP
Homo sapiens: IMP dehydrogenase (EC 1.1.1.205), IMPDH1 (P20839), IMPDH2 (P12268). Source: Human IMP dehydrogenase. Kinetics and regulatory properties (PMID 4371273).
  NAD+ + H2O + IMP => XMP + NADH + H+; tissue placenta; activated by K+; rate law Competitive product inhibition; pH 7.4, 37 °C; concentration(NAD+) 0.0002 M, concentration(XMP) 0 to 0.0005 M, concentration(IMP) 0 to 4.3e-05 M, Vmax 4.444e-09 mol s^-1 g^-1, Ki(XMP) 3e-05 M, concentration(K+) 0.1 M, Km(IMP) 1.4e-05 M
  NAD+ + IMP + H2O => NADH + H+ + XMP; tissue placenta; activated by K+; inhibited by AMP; rate law Competitive inhibition; pH 7.4, 37 °C; concentration(NAD+) 0.0003 M, concentration(AMP) 0 to 0.0005 M, Ki(AMP) 0.00053 M, Km(IMP) 1.4e-05 M, concentration(IMP) 0 to 4.3e-05 M, Vmax 4.444e-09 mol s^-1 g^-1, concentration(K+) 0.0001 M
  NAD+ + H2O + IMP => H+ + NADH + XMP; tissue placenta; activated by K+; rate law Michaelis-Menten; pH 7.4, 37 °C; concentration(NAD+) 0.0003 M, Vmax 4.444e-09 mol s^-1 g^-1, Km(IMP) 1.4e-05 M, concentration(K+) 0.1 M, concentration(IMP) 0 to 4.3e-05 M
  IMP + NAD+ + H2O => NADH + H+ + XMP; tissue placenta; activated by K+; inhibited by GMP; rate law Competitive inhibition; pH 7.4, 37 °C; concentration(GMP) 0 to 0.0006 M, Km(IMP) 1.4e-05 M, Vmax 4.444e-09 mol s^-1 g^-1, concentration(NAD+) 0.0002 M, concentration(K+) 0.1 M, concentration(IMP) 0 to 4.3e-05 M, Ki(GMP) 0.0001 M
Leishmania donovani: IMP dehydrogenase (EC 1.1.1.205), P21620. Source: Kinetic characterization of inosine monophosphate dehydrogenase of Leishmania donovani (PMID 17173987).
  H2O + NAD+ + IMP => H+ + XMP + NADH; rate law Michaelis-Menten; recombinant; pH 7.5, 25 °C; Km(IMP) 3.3e-05 ± 2e-06 M, kcat 0.7 ± 0.1 s^-1, concentration(IMP) 5e-06 to 0.00025 M, concentration(unknown compound) 3.5e-08 M
  IMP + NAD+ + H2O => XMP + H+ + NADH; rate law Michaelis-Menten; recombinant; pH 7.5, 25 °C; kcat 0.7 ± 0.1 s^-1, Km(NAD+) 0.00039 ± 3e-05 M, concentration(NAD+) 0.0001 to 0.002 M, concentration(unknown compound) 3.5e-08 M
  NAD+ + H2O + IMP => NADH + H+ + XMP; rate law Competitive product inhibition; recombinant; pH 7.5, 25 °C; concentration(IMP) 1e-05 to 0.0003 M, concentration(XMP) 0 to 0.00025 M, Ki(XMP) 2.6e-05 ± 2e-06 M, concentration(unknown compound) 3.5e-08 M, concentration(NAD+) 0.003 M
  IMP + H2O + NAD+ => H+ + NADH + XMP; inhibited by GMP; rate law Noncompetitive inhibition; recombinant; pH 7.5, 25 °C; concentration(unknown compound) 3.5e-08 M, Ki(GMP) 0.00021 ± 2e-05 M, concentration(IMP) 1e-05 to 0.00025 M, concentration(NAD+) 0.003 M, concentration(GMP) 0 to 0.0005 M
  H2O + NAD+ + IMP => XMP + H+ + NADH; inhibited by Mycophenolic acid; rate law Uncompetitive inhibition (tight-binding); recombinant; pH 7.5, 25 °C; concentration(Mycophenolic acid) 0 to 1e-06 M, concentration(NAD+) 0.0001 to 0.003 M, Ki(Mycophenolic acid) 2.5e-08 ± 1e-08 M, concentration(IMP) 0.0003 M, concentration(unknown compound) 3.5e-08 M
  IMP + NAD+ + H2O => H+ + XMP + NADH; rate law Noncompetitive product inhibition; recombinant; pH 7.5, 25 °C; Ki(XMP) 2.6e-05 ± 2e-06 M, concentration(IMP) 0.0003 M, concentration(XMP) 0 to 0.00025 M, concentration(unknown compound) 3.5e-08 M, concentration(NAD+) 0.0001 to 0.003 M
Pneumocystis carinii: IMP dehydrogenase (EC 1.1.1.205), GUA1 (Q12658). Source: IMP dehydrogenase from Pneumocystis carinii as a potential drug target (PMID 8980752).
  IMP + NAD+ + H2O => H+ + NADH + XMP; recombinant; pH 8, 37 °C; Km(IMP) 2.17e-05 ± 3e-07 M, concentration(IMP) 0.00018 to 0.00036 M, Km(NAD+) 0.000314 ± 8.4e-05 M, concentration(NAD+) 0.000275 to 0.000575 M
  NAD+ + IMP + H2O => XMP + NADH + H+; inhibited by Mycophenolic acid
Saccharomyces cerevisiae: IMP dehydrogenase (EC 1.1.1.205), IMD2 (P38697).
  H2O + NAD+ + IMP => NADH + XMP + H+; rate law Michaelis-Menten; recombinant; pH 6.5, 30 °C; concentration(NAD+) 0.002 M, Km(IMP) 0.0001504 ± 1.096e-05 M, kcat 0.4041 ± 0.006608 s^-1, concentration(IMP) 0 to 0.005 M, concentration(unknown compound) 1.896e-08 M
Saccharomyces cerevisiae: IMP dehydrogenase (EC 1.1.1.205), IMD2 (P38697).
  H2O + IMP + NAD+ => H+ + NADH + XMP; rate law Michaelis-Menten; recombinant; pH 6.5, 30 °C; concentration(NAD+) 0 to 0.002 M, concentration(IMP) 0.005 M, Km(NAD+) 0.0001181 ± 1.155e-05 M, kcat 0.3952 ± 0.008293 s^-1, concentration(unknown compound) 1.896e-08 M
Saccharomyces cerevisiae: IMP dehydrogenase (EC 1.1.1.205), IMD3 (P50095).
  H2O + NAD+ + IMP => XMP + NADH + H+; rate law Michaelis-Menten; recombinant; pH 6.5, 30 °C; concentration(NAD+) 0 to 0.002 M, kcat 0.3251 ± 0.005155 s^-1, Km(NAD+) 0.0002165 ± 1.327e-05 M, concentration(unknown compound) 9.201e-08 M, concentration(IMP) 0.005 M
Saccharomyces cerevisiae: IMP dehydrogenase (EC 1.1.1.205), IMD3 (P50095).
  IMP + H2O + NAD+ => XMP + H+ + NADH; rate law Michaelis-Menten; recombinant; pH 6.5, 30 °C; concentration(NAD+) 0.002 M, kcat 0.2799 ± 0.004012 s^-1, concentration(unknown compound) 9.201e-08 M, Km(IMP) 0.0002544 ± 1.404e-05 M, concentration(IMP) 0 to 0.005 M
Saccharomyces cerevisiae: IMP dehydrogenase (EC 1.1.1.205), IMD3 (P50095). Source: Detection of the mycophenolate-inhibited form of IMP dehydrogenase in vivo (PMID 15292516).
  IMP + NAD+ + H2O => NADH + H+ + XMP; recombinant; pH 8, 37 °C; Km(NAD+) 0.000314 ± 6.1e-05 M, concentration(unknown compound) 0.005 mg/ml, concentration(IMP) 0.001 M, concentration(NAD+) 0 to 0.002 M
Streptococcus pyogenes: IMP dehydrogenase (EC 1.1.1.205).
  NAD+ + IMP + H2O => NADH + H+ + XMP; rate law Michaelis-Menten; recombinant; Km(IMP) 6.2e-05 ± 1.9e-05 M, concentration(IMP) 5e-06 to 0.001 M, kcat 24 ± 3 s^-1
  NAD+ + IMP + H2O => NADH + XMP + H+; rate law Michaelis-Menten; recombinant; kcat 24 ± 3 s^-1, concentration(NAD+) 5e-05 to 0.005 M, Km(NAD+) 0.00118 ± 0.0004 M
Toxoplasma gondii: IMP dehydrogenase (EC 1.1.1.205).
  H2O + NAD+ + IMP => XMP + H+ + NADH; rate law Uncompetitive inhibition; recombinant; pH 8, 37 °C; Km(NAD+) 4.67e-05 ± 2.57e-05 M, concentration(unknown compound) 0.0002 to 0.0036 mg/ml, concentration(NAD+) 0 to 0.002 M, Vmax 2.8e-09 ± 6.667e-10 M s^-1, concentration(IMP) 8e-05 M, Ki(Mycophenolic acid) 3e-08 ± 4e-09 M, concentration(Mycophenolic acid) 6e-08 M
Toxoplasma gondii: IMP dehydrogenase (EC 1.1.1.205), Q4VRV8. Source: IMP dehydrogenase from the protozoan parasite Toxoplasma gondii (PMID 15917510).
  NAD+ + IMP + H2O => XMP + NADH + H+; tissue tachyzoite; rate law Substrate inhibition; recombinant; pH 8, 37 °C; Km(NAD+) 0.000144 ± 1.2e-05 M, Vmax 9.5e-09 ± 2.667e-09 M s^-1, concentration(IMP) 8e-05 M, kcat/Km(NAD+) 6800 ± 4000 M^-1 s^-1, concentration(NAD+) 0 to 0.002 M, kcat 0.98 ± 0.05 s^-1, Ki(NAD+) 4.5e-06 ± 1.2e-06 M, concentration(unknown compound) 0.0002 to 0.0036 mg/ml
  IMP + H2O + NAD+ => XMP + NADH + H+; tissue tachyzoite; inhibited by Thiazole-4-carboxamide adenine dinucleotide; rate law Mixed noncompetitive inhibition; recombinant; pH 8, 37 °C; concentration(unknown compound) 0.0002 to 0.0036 mg/ml, concentration(NAD+) 0.00046 M, Ki(Thiazole-4-carboxamide adenine dinucleotide) 1.77e-06 ± 7.3e-07 M, concentration(IMP) 8e-05 M
  NAD+ + H2O + IMP => XMP + NADH + H+; tissue tachyzoite; inhibited by beta-Methylene thiazole-4-carboxamide adenine dinucleotide; rate law Mixed noncompetitive inhibition; recombinant; pH 8, 37 °C; concentration(NAD+) 0.00046 M, Ki(beta-Methylene thiazole-4-carboxamide adenine dinucleotide) 9.8e-07 ± 4.5e-07 M, concentration(IMP) 8e-05 M, concentration(unknown compound) 0.0002 to 0.0036 mg/ml
  IMP + NAD+ + H2O => H+ + NADH + XMP; tissue tachyzoite; inhibited by 4-Carboxamido-2-beta-D-ribofuranosylselenazolyl (5'+5')adenosine methylenediphosphonic acid; rate law Mixed noncompetitive inhibition; recombinant; pH 8, 37 °C; concentration(unknown compound) 0.0002 to 0.0036 mg/ml, Ki(4-Carboxamido-2-beta-D-ribofuranosylselenazolyl (5'+5')adenosine methylenediphosphonic acid) 3.8e-07 ± 5e-08 M, concentration(NAD+) 0.00046 M, concentration(IMP) 8e-05 M
Tritrichomonas foetus: IMP dehydrogenase (EC 1.1.1.205), IMPDH (P50097). Source: Kinetic mechanism of Tritrichomonas foetus inosine 5'-monophosphate dehydrogenase (PMID 10029522).
  H2O + NAD+ + IMP => XMP + NADH + H+; rate law Michaelis-Menten; recombinant; pH 8, 25 °C; kcat 1.9 ± 0.2 s^-1, concentration(IMP) 0 to 0.0001 M, concentration(NAD+) 0.001 M, Km(IMP) 1.7e-06 ± 4e-07 M, Vmax/Km(IMP) 1.1e+06 ± 3e+05 M^-1 s^-1
  IMP + NAD+ + H2O => XMP + H+ + NADH; rate law Uncompetitive substrate inhibition; recombinant; pH 8, 25 °C; Vmax/Km(NAD+) 7500 ± 200 M^-1 s^-1, concentration(IMP) 0.0001 M, kcat 1.9 ± 0.2 s^-1, Km(NAD+) 0.00023 ± 1e-05 M, Km(NAD+) 0.00015 ± 3e-05 M, concentration(NAD+) 0 to 0.001 M, Vmax/Km(NAD+) 1.3e+04 ± 3000 M^-1 s^-1, Ki(NAD+) 0.0068 ± 0.0018 M
Tritrichomonas foetus: IMP dehydrogenase (EC 1.1.1.205), IMPDH (P50097). Source: Substitution of the conserved Arg-Tyr dyad selectively disrupts the hydrolysis phase of the IMP dehydrogenase reaction (PMID 15078097).
  IMP + NAD+ + H2O => NADH + H+ + XMP
  H2O + IMP + NAD+ => NADH + XMP + H+
  H2O + IMP + NAD+ => H+ + XMP + NADH; inhibited by Mycophenolic acid
  H2O + IMP + NAD+ => NADH + H+ + XMP; inhibited by ADP
  H2O + IMP + NAD+ => H+ + XMP + NADH; inhibited by Tiazofurin
  IMP + H2O + NAD+ => XMP + H+ + NADH; inhibited by Mycophenolic acid
  NAD+ + IMP + H2O => XMP + NADH + H+
  H2O + IMP + NAD+ => H+ + NADH + XMP
  NAD+ + H2O + IMP => NADH + H+ + XMP; inhibited by Mizoribine monophosphate
  IMP + NAD+ + H2O => H+ + NADH + XMP; inhibited by Mizoribine monophosphate
  NAD+ + IMP + H2O => H+ + NADH + XMP; inhibited by Tiazofurin, ADP
  IMP + H2O + NAD+ => XMP + NADH + H+; inhibited by Tiazofurin, ADP
  values for mutant Arg418Ala, pH 8.0, 25.0 °C: Km(NAD+) 1.6e-06 M, Km(IMP) 3e-06 M, kcat(NAD+) 0.004 s^-1, kcat(IMP) 0.004 s^-1
  values for mutant Tyr419Phe, pH 8.0, 25.0 °C: Km(NAD+) 7e-05 M, Km(IMP) 7e-07 M, kcat(NAD+) 0.22 s^-1, kcat(IMP) 0.22 s^-1
Vigna unguiculata: IMP dehydrogenase (EC 1.1.1.205), impdh (Q84XA3). Source: Purification and properties of inosine monophosphate oxidoreductase from nitrogen-fixing nodules of cowpea (Vigna unguiculata L. Walp) (PMID 2857550).
  NAD+ + IMP + H2O => NADH + H+ + XMP; tissue nodule; activated by K+; rate law Michaelis-Menten; pH 8.8, 30 °C; concentration(NAD+) 2e-05 to 0.00125 M, Km(IMP) 9.1e-06 M, concentration(K+) 0.05 M
  IMP + H2O + NAD+ => NADH + H+ + XMP; tissue nodule; activated by K+; rate law Michaelis-Menten; pH 8.8, 30 °C; concentration(NAD+) 5e-06 M, concentration(K+) 0.05 M, Km(IMP) 2.5e-05 M
  IMP + H2O + NAD+ => XMP + H+ + NADH; tissue nodule; activated by K+; rate law Michaelis-Menten; pH 8.8, 30 °C; concentration(K+) 0.05 M, Km(NAD+) 1.8e-05 M, concentration(IMP) 8e-05 M
  H2O + IMP + NAD+ => XMP + H+ + NADH; tissue nodule; activated by K+; rate law Michaelis-Menten; pH 8.8, 30 °C; concentration(IMP) 2e-05 M, concentration(K+) 0.05 M, Km(NAD+) 3.5e-05 M
  IMP + H2O + NAD+ => H+ + XMP + NADH; tissue nodule; activated by K+; inhibited by GMP; rate law Competitive inhibition; pH 8.8, 30 °C; concentration(K+) 0.05 M, concentration(GMP) 0 to 0.0005 M, Ki(GMP) 6e-05 M, concentration(IMP) 1e-05 to 5e-05 M
  H2O + IMP + NAD+ => H+ + XMP + NADH; tissue nodule; activated by K+; rate law Michaelis-Menten; pH 8.8, 30 °C; Km(K+) 0.0016 M